Polypeptide chain elongation in Elusimicrobium minutum (strain Pei191)

Class: Protein biosynthesis

Member: Elongation factor P, gene efp (Emin_0733), UniProt B2KCP2
  Location: Cytoplasm
  Function: Involved in peptide bond synthesis. Stimulates efficient translation and peptide-bond synthesis on native or reconstituted 70S ribosomes in vitro. Probably functions indirectly by altering the affinity of the ribosome for aminoacyl-tRNA, thus increasing their reactivity as acceptors for peptidyl transferase.
  Evidence for the pathway: by sequence model
